ferredoxin (reduced) 2[4Fe-4S] (cpd15877) in ModelSEED biochemistry

formula Fe8S8X, charge 2, mass 705.0

BiGG fdred

Formed in:
- H2O + CO + 2 ferredoxin (oxidized) 2[4Fe-4S] <=> CO2 + 3 H+ + 2 ferredoxin (reduced) 2[4Fe-4S] (rxn10477)
- H2O + Acetyl-CoA + 2 ferredoxin (oxidized) 2[4Fe-4S] + tetrahydrosarcinapterin <=> CoA + CO2 + 2 H+ + 2 ferredoxin (reduced) 2[4Fe-4S] + N5-methyl-tetrahydrosarcinapterin (rxn10478)
- CoA + Indolepyruvate + 2 ferredoxin (oxidized) 2[4Fe-4S] <=> CO2 + H+ + S-2-(Indol-3-yl)acetyl-CoA + 2 ferredoxin (reduced) 2[4Fe-4S] (rxn10561)
- CoA + Phenylpyruvate + 2 ferredoxin (oxidized) 2[4Fe-4S] <=> CO2 + H+ + Phenylacetyl-CoA + 2 ferredoxin (reduced) 2[4Fe-4S] (rxn10562)
- CoA + p-hydroxyphenylpyruvate + 2 ferredoxin (oxidized) 2[4Fe-4S] <=> CO2 + H+ + 4-Hydroxyphenylacetyl-CoA + 2 ferredoxin (reduced) 2[4Fe-4S] (rxn10563)
- CoA + 2-Oxoglutarate + 2 ferredoxin (oxidized) 2[4Fe-4S] <=> CO2 + H+ + Succinyl-CoA + 2 ferredoxin (reduced) 2[4Fe-4S] (rxn10585)
- CoA + Pyruvate + 2 ferredoxin (oxidized) 2[4Fe-4S] <=> CO2 + Acetyl-CoA + H+ + 2 ferredoxin (reduced) 2[4Fe-4S] (rxn10588)
- CoA + 2-Oxobutyrate + 2 ferredoxin (oxidized) 2[4Fe-4S] <=> CO2 + H+ + Propionyl-CoA + 2 ferredoxin (reduced) 2[4Fe-4S] (rxn10589)
- CoA + 3-Methyl-2-oxobutanoate + 2 ferredoxin (oxidized) 2[4Fe-4S] <=> CO2 + H+ + Isobutyryl-CoA + 2 ferredoxin (reduced) 2[4Fe-4S] (rxn10618)
- H2 + 2 ferredoxin (oxidized) 2[4Fe-4S] <=> 2 H+ + 2 ferredoxin (reduced) 2[4Fe-4S] (rxn10767)
Consumed in:
- 3 H+ [inside] + 2 ferredoxin (reduced) 2[4Fe-4S] [inside] <=> H+ [outside] + H2 [inside] + 2 ferredoxin (oxidized) 2[4Fe-4S] [inside] (rxn10507)
- CO2 + H+ + 2 ferredoxin (reduced) 2[4Fe-4S] + methanofuran b <=> H2O + 2 ferredoxin (oxidized) 2[4Fe-4S] + formylmethanofuran b (rxn10521)
- 32 H2O + 32 ATP + N2 + 8 ferredoxin (reduced) 2[4Fe-4S] <=> 32 ADP + 32 Phosphate + 2 NH3 + 22 H+ + H2 + 8 ferredoxin (oxidized) 2[4Fe-4S] (rxn10580)
- ferredoxin (reduced) 2[4Fe-4S] <=> ferredoxin (oxidized) 2[4Fe-4S] (rxn13768)